Psg18 (MGI:MGI:1347251)
Organism: Mus musculus
Type: Gene Ontology causal activity model

Annotated activities:
- Psg18 acts causally upstream of or within cytokinin biosynthetic process [author statement supported by traceable reference: PMID 11805154]
- Psg18 acts causally upstream of or within regulation of interleukin-10 production [direct assay: PMID 10974008]
- Psg18 acts causally upstream of or within positive regulation of gene expression (input Il10) [direct assay: PMID 10940872]